Pathway figure: Central and peripheral circadian clocks in Drosophila and mammals
Paper: Only time will tell: The interplay between circadian clock and metabolism. Swetha Gopalakrishnan, et al. Chronobiol Int. ;38(2):149-167. PMC7611229, F2
Text mining of the figure suggests these Drosophila melanogaster genes: tor, mTor, SIFa, pl, pi, per, Scn, feo, Sirt1

Caption: A) Schematic cross section of Drosophila brain with the known circadian clock neurons and clock machinery. Clock neuron subsets are named based on their anatomical location in the brain. Small ventrolateral neurons (s-LNvs, blue), large ventrolateral neurons (l-LNvs, yellow), dorsolateral neurons (LNds, red), lateral posterior neuron (LPN- green), and dorsal neurons (DN1- orange, DN2-blue open circle, DN3-black). Core clock proteins, such as PER, TIM, and CLK, are expressed rhythmically in the clock neurons. Peripheral metabolic clocks present in the fat body, muscle, and gut regulate various physiological processes, including metabolism. SIFamide (SIFa) expressed in neuronal subsets of the pars intercerebralis (PI) drives the feeding rhythm. Drosophila insulin-like peptides (DILPs) produced by insulin producing cells (IPC) in the PI regulates the rhythmic expression of metabolic transcripts in the fat body. While the central and peripheral circadian clocks regulate various metabolic pathways, food and energy status send feedback signals into the clock. Square brackets collectively represent all the metabolic peripheral clocks. Solid and dashed arrows represent known and putative pathways involved in this cross talk. B) A schematic cross section of an adult mammalian brain. In mammals, the central clock suprachiasmatic nucleus (SCN) is located at the base of the hypothalamus. Core clock proteins PER, CRY, and BMAL1 are rhythmically expressed in the SCN. Light input is conveyed to the SCN through intrinsic photosensitive retinal ganglion cells (ipRGCs). Neural and endocrine signaling from the central clock and the peripheral clocks in metabolic tissues, such as liver, pancreas, adipose tissue, stomach, and gut, regulate glucose, lipid metabolism, and nutrient absorption in a rhythmic manner. Stomach oxyntic cells produce the hunger hormone ghrelin that stimulates food intake. However, leptin hormone secreted by adipocytes and insulin from pancreas suppress food intake. Nutrient status sends feedback signals to the central and peripheral clocks. A high fat diet alters the phase of the adiponectin signaling pathway components in the liver, and the food intake pattern can alter the microbiota rhythmicity in the gut. SIRT1 transduces the signal back to the circadian clock, and AMPK phosphorylates the core clock components. Square brackets collectively represent all the metabolic peripheral clocks, and blunt end lines represent inhibitory effects. Solid and dashed arrows represent known and putative pathways, respectively, involved in the interaction between clock and metabolism.
